A KEGG ortholog group

[Functional classification]
  KEGG Orthology (KO) > Brite Hierarchies > Protein families: signaling and cellular processes > Cell adhesion molecules
  Cell adhesion molecules > Immunoglobulin superfamily > Other

The ortholog described above: immunoglobulin superfamily member 9B
KEGG ortholog K22656
Symbol: IGSF9B

[Genes in model organisms]
  Homo sapiens (human): IGSF9B
  Mus musculus (house mouse): Igsf9b
  Drosophila melanogaster (fruit fly): tutl
  Caenorhabditis elegans (nematode): igcm-2
  Rattus norvegicus (rat): Igsf9b
  Danio rerio (zebrafish): igsf9ba, igsf9bb

[References]
  Bodily KD et al. A novel member of the Ig superfamily, turtle, is a CNS-specific protein required for coordinated motor control. J Neurosci 21:3113-25 (2001) PMID:11312296
